Pyrimidine salvage reactions
Signed pathway graph from Reactome. Organism: Homo sapiens.
Genes (1): NT5C1A

- H2O activates or gives rise to (+) Thymidine; uridine; NH3; Cytidine; Deoxycytidine; Deoxyuridine; phosphate
- ATP activates or gives rise to (+) CMP; UMP; dTMP; dCMP; ADP
- uridine phosphorylase 1 tetramer activates or gives rise to (+) 2-Deoxy-D-ribose 1-phosphate; uridine; Uracil
- PRPP activates or gives rise to (+) PPi; UMP
- cytidine deaminase-Zn complex activates or gives rise to (+) Deoxyuridine; NH3
- dUMP activates or gives rise to (+) Deoxyuridine; phosphate
- thymidine phosphorylase dimer activates or gives rise to (+) Thymine; phosphate
- uridine-cytidine kinase 1 holoenzyme activates or gives rise to (+) CMP; UMP
- NT5C1A activates or gives rise to (+) phosphate
- deoxycytidine kinase holoenzyme activates or gives rise to (+) ADP
- thymidine kinase 1, soluble holoenzyme activates or gives rise to (+) dTMP
- Cytidine activates or gives rise to (+) ADP; CMP; uridine; NH3
- CMP activates or gives rise to (+) Cytidine; phosphate
- Deoxycytidine activates or gives rise to (+) NH3; Deoxyuridine; dCMP; ADP
- dCMP activates or gives rise to (+) Deoxycytidine; phosphate
- Deoxyuridine activates or gives rise to (+) Uracil; 2-Deoxy-D-ribose 1-phosphate
- dTMP activates or gives rise to (+) phosphate; Thymidine
- Thymidine activates or gives rise to (+) 2-Deoxy-D-ribose 1-phosphate; Thymine; ADP; dTMP
- 2-Deoxy-D-ribose 1-phosphate activates or gives rise to (+) uridine; Thymidine; phosphate
- Thymine activates or gives rise to (+) Thymidine; phosphate
- Uracil activates or gives rise to (+) PPi; UMP; phosphate; uridine
- UMP activates or gives rise to (+) uridine; phosphate
- phosphate activates or gives rise to (+) 2-Deoxy-D-ribose 1-phosphate; Thymine; D-Ribose 1-phosphate; Uracil
- uridine activates or gives rise to (+) ADP; UMP; D-Ribose 1-phosphate; Uracil
- D-Ribose 1-phosphate activates or gives rise to (+) phosphate; uridine